lbx2 (ZFIN:ZDB-GENE-001206-2)
GO-CAM causal activity model. Organism: Danio rerio.

Annotated activities:
- lbx2 acts causally upstream of or within regulation of canonical Wnt signaling pathway [PMID 25371059]
- lbx2 acts causally upstream of or within muscle cell development [PMID 19216761]
- lbx2 has protein binding; input tle3a [PMID 25371059]